WDR33: innate immunity interactions
Curated in InnateDB. Organism: Homo sapiens.

- BMI1 interacts with WDR33 (physical association). coimmunoprecipitation, epithelial cell, prostate gland, PMID 24457600; affinity chromatography technology, PMID 24457600
- ISG15 interacts with WDR33 (physical association). affinity chromatography technology, PMID 16009940; unspecified method, epithelial cell, cervical cancer cell line, PMID 16009940